# L-tyrosine:oxygen oxidoreductase
KEGG reaction R00731

[Equation]
L-Tyrosine + Oxygen <=> 3,4-Dihydroxy-L-phenylalanine + H2O

[Compounds]
  H2O (C00001, H2O)
  Oxygen (C00007, O2)
  L-Tyrosine (C00082, C9H11NO3)
  3,4-Dihydroxy-L-phenylalanine (C00355, C9H11NO4)

[Substrate-product pairs]
  L-Tyrosine / 3,4-Dihydroxy-L-phenylalanine (RC00046)

[Pathways]
  Tyrosine metabolism (map00350)
  Isoquinoline alkaloid biosynthesis (map00950)
  Metabolic pathways (map01100)
  Biosynthesis of secondary metabolites (map01110)

[Modules]
  Catecholamine biosynthesis, tyrosine => dopamine => noradrenaline => adrenaline (M00042)

[Enzymes]
  tyrosinase (EC 1.14.18.1)

[Orthologs]
  tyrosinase (TYR, K00505): human TYR

[Cross-references]
  RHEA: 34286
